Relations of Homo sapiens LHX3 in Comparative Toxicogenomics Database, through Pathway Commons

LHX3 is affected by (+)-catechin [PMID 24763279]; 2,3,7,8-tetrachlorodibenzodioxine [PMID 12377990]; 3,3',5-triiodo-L-thyronine [PMID 23397585]; 8'-apo-beta,psi-caroten-8'-al [PMID 17034753]; amosite asbestos [PMID 29626692]; aristolochic acid A [PMID 33212167]; arsenite(3-) [PMID 23974009]; benzo[a]pyrene [PMID 22316170, 27901495]; beta-carotene [PMID 17034753]; cisplatin [PMID 27392435]; copper(II) sulfate [PMID 19549813]; crocidolite asbestos [PMID 29626692]; lead(0) [PMID 24519525, 31636367]; permethrin [PMID 37047231]; valproic acid [PMID 29154799]; zoledronic acid [PMID 20977926].